Phosphatidylserine biosynthesis in Cricetulus griseus (Chinese hamster) (Cricetulus barabensis griseus)

Class: Phospholipid metabolism

Member: Phosphatidylserine synthase 1, gene PTDSS1, UniProt Q00576, EC 2.7.8.29
  a 1,2-diacyl-sn-glycero-3-phosphoethanolamine + L-serine => a 1,2-diacyl-sn-glycero-3-phospho-L-serine + ethanolamine [RHEA:27606] PMID:1748687, PMID:3084470, PMID:9539713
  a 1,2-diacyl-sn-glycero-3-phosphocholine + L-serine => a 1,2-diacyl-sn-glycero-3-phospho-L-serine + choline [RHEA:45088] PMID:1748687, PMID:3084470, PMID:9539713
  Regulation: Inhibited by exogenous phosphatidylserine.
  Location: Endoplasmic reticulum membrane; Multi-pass membrane protein
  Function: Catalyzes a base-exchange reaction in which the polar head group of phosphatidylethanolamine (PE) or phosphatidylcholine (PC) is replaced by L-serine (PubMed:1748687, PubMed:3084470, PubMed:9539713). Catalyzes mainly the conversion of phosphatidylcholine (PubMed:1748687, PubMed:3084470, PubMed:9539713). Also converts, in vitro and to a lesser extent, phosphatidylethanolamine (PubMed:1748687, PubMed:3084470, PubMed:9539713).
Member: Phosphatidylserine synthase 2, gene PTDSS2, UniProt O08888, EC 2.7.8.29
  a 1,2-diacyl-sn-glycero-3-phosphoethanolamine + L-serine => a 1,2-diacyl-sn-glycero-3-phospho-L-serine + ethanolamine [RHEA:27606] PMID:12912985, PMID:3084470, PMID:9235902
  1-hexadecanoyl-2-(9Z-octadecenoyl)-sn-glycero-3-phosphoethanolamine + L-serine => 1-hexadecanoyl-2-(9Z-octadecenoyl)-sn-glycero-3-phospho-L-serine + ethanolamine [RHEA:41484]
  1-hexadecanoyl-2-(4Z,7Z,10Z,13Z,16Z,19Z-docosahexaenoyl)-sn-glycero-3-phosphoethanolamine + L-serine => 1-hexadecanoyl-2-(4Z,7Z,10Z,13Z,16Z,19Z-docosahexaenoyl)-sn-glycero-3-phosphoserine + ethanolamine [RHEA:41488]
  1-octadecanoyl-2-(5Z,8Z,11Z,14Z)-eicosatetraenoyl-sn-glycero-3-phosphoethanolamine + L-serine => 1-octadecanoyl-2-(5Z,8Z,11Z,14Z)-eicosatetraenoyl-sn-glycero-3-phosphoserine + ethanolamine [RHEA:41500]
  1-octadecanoyl-2-(4Z,7Z,10Z,13Z,16Z,19Z-docosahexaenoyl)-sn-glycero-3-phosphoethanolamine + L-serine => 1-octadecanoyl-2-(4Z,7Z,10Z,13Z,16Z,19Z-docosahexaenoyl)-sn-glycero-3-phosphoserine + ethanolamine [RHEA:41492]
  1-(1Z-octadecenyl)-2-(4Z,7Z,10Z,13Z,16Z,19Z-docosahexaenoyl)-sn-glycero-3-phosphoethanolamine + L-serine => 1-(1Z-octadecenyl)-2-(4Z,7Z,10Z,13Z,16Z,19Z-docosahexaenoyl)-sn-glycero-3-phospho-L-serine + ethanolamine [RHEA:41496]
  1-octadecanoyl-2-(9Z-octadecenoyl)-sn-glycero-3-phosphoethanolamine + L-serine => 1-octadecanoyl-2-(9Z-octadecenoyl)-sn-glycero-3-phospho-L-serine + ethanolamine [RHEA:40795]
  1-(1Z-octadecenyl)-2-(9Z-octadecenoyl)-sn-glycero-3-phosphoethanolamine + L-serine => 1-(1Z-octadecenyl)-2-(9Z-octadecenoyl)-sn-glycero-3-phospho-L-serine + ethanolamine [RHEA:41600]
  1-(1Z-octadecenyl)-2-(5Z,8Z,11Z,14Z- eicosatetraenoyl)-sn-glycero-3-phosphoethanolamine + L-serine => 1-(1Z-octadecenyl)-2-(5Z,8Z,11Z,14Z-eicosatetraenoyl)-sn-glycero-3-phospho-L-serine + ethanolamine [RHEA:41604]
  a 1-O-(1Z-alkenyl)-2-acyl-sn-glycero-3-phosphoethanolamine + L-serine => 1-O-(1Z-alkenyl)-2-acyl-sn-glycero-3-phospho-L-serine + ethanolamine [RHEA:41632]
  Regulation: Inhibited by excess phosphatidylserine, but not by phosphatidylcholine nor phosphatidylethanolamine.
  Location: Endoplasmic reticulum membrane; Multi-pass membrane protein. Membrane
  Function: Catalyzes a base-exchange reaction in which the polar head group of phosphatidylethanolamine (PE) is replaced by L-serine to form phosphatidylserine (PubMed:12912985, PubMed:9235902, PubMed:3084470). Lacks phosphatidylcholine-dependent base-exchange activity (PubMed:12912985, PubMed:9235902, PubMed:3084470). Can utilize both phosphatidylethanolamine (PE) plasmalogen and diacyl PE as substrate and the latter is six times better utilized, indicating the importance of an ester linkage at the sn-1 position (By similarity). Although it shows no sn-1 fatty acyl preference, exhibits significant preference towards docosahexaenoic acid (22:6n-3) compared with 18:1 or 20:4 at the sn-2 position (By similarity).
